Curated chemical-gene interactions, Comparative Toxicogenomics Database
Organism: Mus musculus

The compound results in increased expression of mRNA:
- Ccl2, Ccl20, Ccl3, Ccl4, Ccl5, Ccl7, Csf2, Csf3, Cxcl1, Cxcl10, Cxcl11, Cxcl13, Cxcl16, Cxcl2, Cxcl5, Egr1, Icam1, Il10, Il1b, Ptgs2, Vcam1 (PMID 21224055)
- Abcb11, Abcb1a, Abcc2, Abcg2, Nfe2l2, Nr1h4, Nr1i2, Nr1i3, Slc10a1, Slco1a1, Slco1a4, Slco1b2 (PMID 27160211)
- Klf4, Myc, Nanog, Pou5f1, Sox2 (PMID 27151938)
- Fgf15 (PMID 16284190)

The compound results in increased expression of protein:
- Cxcl2, Egr1, Icam1 (PMID 21224055)
- Map1lc3b, Sqstm1 (PMID 24189133)

The compound results in decreased expression of mRNA:
- Cyp7a1, Pon1 (PMID 16284190)

The compound results in increased activity of protein:
- Cftr (PMID 16037545)

The compound results in decreased expression of protein:
- Rab7 (PMID 24189133)

Interactions in context:
- ABCB11 protein affects the transport of the compound (PMID 12518026, 14672610, 14724752)
- ABCB11 protein mutant form affects the transport of the compound (PMID 14672610)
- ABCB11 protein results in decreased uptake of the compound (PMID 10617675)
- AHR gene mutant form inhibits the reaction [Tetrachlorodibenzodioxin results in decreased secretion of the compound] (PMID 29452137)
- AHR gene mutant form results in increased secretion of the compound (PMID 32679164)
- EGR1 promotes the reaction [the compound results in increased expression of CCL2 mRNA] (PMID 21224055)
- NR1H4 gene mutant form promotes the reaction [the compound results in increased expression of CCL2 mRNA] (PMID 28505368)
- pyrazolanthrone inhibits the reaction [NR1H4 gene mutant form promotes the reaction [the compound results in increased expression of CCL2 mRNA]] (PMID 28505368)
- EGR1 promotes the reaction [the compound results in increased expression of CCL20 mRNA] (PMID 21224055)
- EGR1 promotes the reaction [the compound results in increased expression of CCL7 mRNA] (PMID 21224055)
- CFTR protein mutant form affects the uptake of the compound (PMID 15099439)
- EGR1 promotes the reaction [the compound results in increased expression of CSF2 mRNA] (PMID 21224055)
- EGR1 promotes the reaction [the compound results in increased expression of CXCL1 mRNA] (PMID 21224055)
- [the compound co-treated with muricholic acid co-treated with tauromuricholic acid] results in increased expression of CXCL1 mRNA (PMID 22098667)
- EGR1 promotes the reaction [the compound results in increased expression of CXCL13 mRNA] (PMID 21224055)
- EGR1 protein promotes the reaction [the compound results in increased expression of CXCL2 mRNA] (PMID 21224055)
- EGR1 protein promotes the reaction [the compound results in increased expression of CXCL2 protein] (PMID 21224055)
- [the compound co-treated with muricholic acid co-treated with tauromuricholic acid] results in increased expression of CXCL2 mRNA (PMID 22098667)
- EGR1 promotes the reaction [the compound results in increased expression of CXCL5 mRNA] (PMID 21224055)
- FGFR4 protein affects the reaction [the compound results in decreased expression of CYP7A1 mRNA] (PMID 16284190)
- NR1H4 protein affects the reaction [the compound results in decreased expression of CYP7A1 mRNA] (PMID 16284190)
- EGR1 promotes the reaction [the compound results in increased expression of IL1B mRNA] (PMID 21224055)
- EGR1 promotes the reaction [the compound results in increased expression of VCAM1 mRNA] (PMID 21224055)
- EGR1 protein promotes the reaction [the compound results in increased expression of ICAM1 mRNA] (PMID 21224055)
- EGR1 protein promotes the reaction [the compound results in increased expression of ICAM1 protein] (PMID 21224055)
- FECH protein affects the abundance of the compound (PMID 29906468)
- [the compound binds to and results in increased activity of NR1H4 protein] which results in increased expression of FGF15 mRNA (PMID 16284190)
- FGFR4 protein affects the reaction [the compound results in decreased expression of PON1 mRNA] (PMID 16284190)
- HNF4A protein results in increased secretion of the compound (PMID 27160211)
- [the compound co-treated with muricholic acid co-treated with tauromuricholic acid] results in increased expression of ICAM1 mRNA (PMID 22098667)
- IL10 gene mutant form results in increased abundance of the compound (PMID 27580383)
- the compound inhibits the reaction [KL protein results in increased hydrolysis of Glucuronides] (PMID 14701853)
- NR1H4 gene mutant form promotes the reaction [the compound results in increased phosphorylation of MAPK8 protein] (PMID 28505368)
- NR1H4 gene mutant form promotes the reaction [the compound results in increased phosphorylation of MAPK9 protein] (PMID 28505368)
- [NR1H4 protein affects the susceptibility to the compound] which affects the expression of MYC mRNA (PMID 30556042)
- NR1H4 gene mutant form promotes the reaction [the compound results in increased expression of SERPINE1 mRNA] (PMID 28505368)
- NR1H4 protein affects the abundance of the compound (PMID 30556042)
- NR1H4 protein affects the reaction [the compound results in decreased expression of PON1 mRNA] (PMID 16284190)
- NR1H4 protein affects the susceptibility to the compound (PMID 30556042)
- [1,4-bis(2-(3,5-dichloropyridyloxy))benzene binds to and affects the activity of NR1I3 protein] which results in decreased abundance of the compound (PMID 26984780)
- POR gene mutant form results in decreased abundance of the compound (PMID 25034404)
- PPARA gene mutant form results in decreased abundance of the compound (PMID 29175453)
- SLCO1A1 protein affects the uptake of the compound (PMID 21561886)
- SLCO1A4 protein affects the transport of the compound (PMID 19833843)
- SLCO1A4 protein affects the uptake of the compound (PMID 21561886)
- SORT1 gene mutant form results in increased sulfation of the compound (PMID 28453831)

Effects on cell and tissue processes:
- the compound results in decreased autophagosome maturation, in Hepatocytes, Cells, Cultured (PMID 24189133)
- [Cyclosporine affects bile acid and bile salt transport] which results in decreased uptake of the compound, in Liver (PMID 35708773)
- [1-Naphthylisothiocyanate affects bile acid metabolic process] which results in increased abundance of the compound, in Plasma (PMID 32579994, 37348807)
- [1-Naphthylisothiocyanate affects bile acid metabolic process] which results in increased abundance of the compound, in Liver (PMID 32579994, 36787806, 37348807)
- [1-Naphthylisothiocyanate affects bile acid metabolic process] which results in increased abundance of the compound, in Bile (PMID 37348807)
- [8-epidiosbulbin E acetate affects bile acid metabolic process] which results in increased abundance of the compound, in Liver (PMID 31626840)
- [beta-hexachlorocyclohexane affects bile acid metabolic process] which results in increased abundance of the compound, in Gallbladder (PMID 28392238)
- [Diclofenac affects bile acid metabolic process] which results in decreased abundance of the compound, in Liver (PMID 38815664)
- [Ethanol affects bile acid metabolic process] which results in increased abundance of the compound, in Liver (PMID 35429548)
- [Ethinyl Estradiol affects bile acid metabolic process] which results in increased abundance of the compound, in Plasma (PMID 34058177)
- [Ibuprofen affects bile acid metabolic process] which results in decreased abundance of the compound, in Liver (PMID 38815664)
- [Indomethacin affects bile acid metabolic process] which results in decreased abundance of the compound, in Liver (PMID 38815664)
- Metformin promotes the reaction [[Ethinyl Estradiol affects bile acid metabolic process] which results in increased abundance of the compound], in Plasma (PMID 34058177)
- NR1H4 affects the reaction [[1-Naphthylisothiocyanate affects bile acid metabolic process] which results in increased abundance of the compound], in Liver (PMID 36787806)
- [[NR1H4 protein affects the susceptibility to Taurine] which affects bile acid metabolic process] which affects the abundance of the compound, in Liver (PMID 32062620)
- obeticholic acid inhibits the reaction [[senecionine affects bile acid metabolic process] which results in increased abundance of the compound], in Liver (PMID 38703205)
- [senecionine affects bile acid metabolic process] which results in increased abundance of the compound, in Serum (PMID 38703205)
- [senecionine affects bile acid metabolic process] which results in increased abundance of the compound, in Liver (PMID 38703205)
- SEW2871 inhibits the reaction [[1-Naphthylisothiocyanate affects bile acid metabolic process] which results in increased abundance of the compound], in Plasma (PMID 32579994)
- SEW2871 inhibits the reaction [[1-Naphthylisothiocyanate affects bile acid metabolic process] which results in increased abundance of the compound], in Liver (PMID 32579994)
- tectorigenin inhibits the reaction [[1-Naphthylisothiocyanate affects bile acid metabolic process] which results in increased abundance of the compound], in Plasma (PMID 37348807)
- tectorigenin inhibits the reaction [[1-Naphthylisothiocyanate affects bile acid metabolic process] which results in increased abundance of the compound], in Liver (PMID 37348807)
- tectorigenin inhibits the reaction [[1-Naphthylisothiocyanate affects bile acid metabolic process] which results in increased abundance of the compound], in Bile (PMID 37348807)
- [[triptolide co-treated with Lipopolysaccharides] results in increased bile acid metabolic process] which results in increased abundance of the compound, in Serum (PMID 36328986)
- ursodoxicoltaurine inhibits the reaction [[1-Naphthylisothiocyanate affects bile acid metabolic process] which results in increased abundance of the compound], in Liver (PMID 36787806)
- [Bosentan results in decreased bile acid secretion] which results in decreased secretion of the compound, in Hepatocytes, Cells, Cultured (PMID 27160211)
- [Chlorpromazine results in decreased bile acid secretion] which results in decreased secretion of the compound, in Hepatocytes, Cells, Cultured (PMID 27160211)
- [[Ethinyl Estradiol co-treated with Metformin] results in decreased bile acid secretion] which results in decreased secretion of the compound, in Liver (PMID 34058177)
- [Metformin results in increased bile acid secretion] which results in increased secretion of the compound, in Liver (PMID 34058177)
- [Omeprazole results in decreased bile acid secretion] which results in decreased secretion of the compound, in Hepatocytes, Cells, Cultured (PMID 27160211)
- [Rifampin results in decreased bile acid secretion] which results in decreased secretion of the compound, in Hepatocytes, Cells, Cultured (PMID 27160211)
- the compound results in increased bile acid secretion, in Hepatocytes, Cells, Cultured (PMID 27160211)
- [the compound results in increased bile acid secretion] which results in increased secretion of cholyl-lysylfluorescein, in Hepatocytes, Cells, Cultured (PMID 27160211)
- [Tetrachlorodibenzodioxin affects bile acid secretion] which results in decreased secretion of the compound, in Bile (PMID 29452137)
- [Troglitazone results in decreased bile acid secretion] which results in decreased secretion of the compound, in Hepatocytes, Cells, Cultured (PMID 27160211)
- [1-(2-cyano-3,12-dioxooleana-1,9-dien-28-oyl) imidazole results in increased canalicular bile acid transport] which results in decreased abundance of the compound, in Liver (PMID 32738332)
- [1-(2-cyano-3,12-dioxooleana-1,9-dien-28-oyl) imidazole results in increased canalicular bile acid transport] which results in increased abundance of the compound, in Bile (PMID 32738332)
- [KEAP1 gene mutant form affects canalicular bile acid transport] which results in decreased abundance of the compound, in Liver (PMID 32738332)
- [NFE2L2 gene mutant form affects canalicular bile acid transport] which results in decreased abundance of the compound, in Liver (PMID 32738332)
- [[NFE2L2 gene mutant form affects the susceptibility to 1-(2-cyano-3,12-dioxooleana-1,9-dien-28-oyl) imidazole] which affects canalicular bile acid transport] which results in increased abundance of the compound, in Serum (PMID 32738332)
- [the compound co-treated with Taurochenodeoxycholic Acid co-treated with Taurolithocholic Acid] results in decreased cell population proliferation, in Hepatocytes, Cells, Cultured (PMID 24742700)
- [2-chloroethyl ethyl sulfide affects metabolic process] which results in increased abundance of the compound, in Plasma (PMID 34534560)
- [[Benzo(a)pyrene co-treated with 4-(N-methyl-N-nitrosamino)-1-(3-pyridyl)-1-butanone] affects metabolic process] which affects the abundance of the compound, in Feces (PMID 33939976)
- [Atorvastatin affects regulation of bile acid metabolic process] which results in decreased abundance of the compound, in Feces (PMID 25278499)
- [[Dietary Fats co-treated with Streptozocin] results in decreased regulation of bile acid metabolic process] which results in increased abundance of the compound, in Liver (PMID 29382564)
- [Methamphetamine results in decreased regulation of bile acid metabolic process] which results in decreased abundance of the compound, in Cecum (PMID 35688268)
- obeticholic acid inhibits the reaction [[Methamphetamine results in decreased regulation of bile acid metabolic process] which results in decreased abundance of the compound], in Cecum (PMID 35688268)
- [obeticholic acid results in decreased regulation of bile acid metabolic process] which results in increased abundance of the compound, in Cecum (PMID 35688268)
- [diosbulbin B results in increased response to chemical] which results in increased abundance of the compound, in Liver (PMID 32148032)
- [diosbulbin B results in increased response to chemical] which results in increased abundance of the compound, in Plasma (PMID 32148032)
- the compound results in increased xenobiotic export from cell, in Hepatocytes, Cells, Cultured (PMID 27160211)
- [the compound results in increased xenobiotic export from cell] which results in increased secretion of Rosuvastatin Calcium, in Hepatocytes, Cells, Cultured (PMID 27160211)
- [furan affects xenobiotic metabolic process] which results in decreased abundance of the compound, in Liver (PMID 32251705)
- rhodioloside inhibits the reaction [[furan affects xenobiotic metabolic process] which results in decreased abundance of the compound], in Liver (PMID 32251705)

Compound: Taurocholic Acid (MeSH D013656)
